Pathway figure: Molecular mechanism by which Guttiferone K exerts anti-inflammatory effects in Mtb-infected macrophages
Paper: Guttiferone K Exerts the Anti-inflammatory Effect on Mycobacterium Tuberculosis- (H37Ra-) Infected Macrophages by Targeting the TLR/IRAK-1 Mediated Akt and NF-κB Pathway. Qingwen Zhang, et al. Mediators Inflamm. 2020;2020:8528901. PMC7569438, F10
Automatic matches of the figure's words to Homo sapiens gene names (unchecked): TLR2, TLR4, MYD88, TRAF6, MT-CO2, MTOR, NLRP3

Caption: Molecular mechanism by which Guttiferone K exerts anti-inflammatory effects in Mtb-infected macrophages. Through TLR2/TLR4 recognition, Mtb intrudes into the macrophage and then accelerates IRAK-1 phosphorylation to activate its downstream signaling pathways, including NF-κB, MAPK, and Akt/mTOR, causing inflammasome activation, increased production of inflammatory mediators, and autophagy inhibition, ultimately resulting in tissue damage. Guttiferone K targets the inhibition of IRAK-1 phosphorylation and then drives the inhibition of downstream NF-κB and Akt/mTOR, reducing the expression of inflammatory factors and promoting cell autophagy to alleviate inflammation-mediated tissue damage induced by Mtb.
